Thrombosis and Disseminated Intravascular Coagulation
Key event 1846, AOP-Wiki

Level of organisation: Individual
Organ: blood
Component: process Venous thrombosis (HP:0004936), object platelet (CL:0000233), action increased
Component: process fibrinolysis (GO:0042730), action decreased
Component: process blood coagulation, fibrin clot formation (GO:0072378), object Fibrin (CHEBI:5054), action increased
Upstream events: Coagulation
Taxa (evidence): Homo sapiens (moderate)
Life stages: All life stages
Sex: Unspecific

Part of:
- Dysregulated prolonged Toll Like Receptor 9 (TLR9) activation leading to Multi Organ Failure involving Acute Respiratory Distress Syndrome (ARDS) (AOP 377, as key event)
- Binding to ACE2 leading to thrombosis and disseminated intravascular coagulation (AOP 379, as adverse outcome)
- Binding of Sars-CoV-2 spike protein to ACE 2 receptors expressed on pericytes leads to disseminated intravascular coagulation resulting in cerebrovascular disease (stroke) (AOP 395, as key event)

How it works:
Thrombosis is defined as the formation or presence of a thrombus. Clotting within a blood vessel may cause infarction of tissues supplied by the vessel. Extreme aggravation of blood coagulation induces multiple thrombi in the microvasculature, which leads to consumption coagulopathy followed by disseminated intravascular coagulation (DIC).
DIC is a pathological syndrome resulting from the formation of thrombin, subsequent activation and consumption of coagulation proteins, and the production of fibrin thrombi. The initial pathologic events are thrombotic in nature resulting in thrombotic vascular occlusions. The initial clinical events are usually hemorrhagic resulting in oozing from mucosa and massive gastrointestinal blood loss. The occlusive events occur as a result of fibrin microthrombi or platelet microthrombi that obstruct the microcirculation of organs. This obstruction can result in organ hypoperfusion and ischemia, infarction, and necrosis. All organs are potentially vulnerable to the effects of thrombotic occlusions.
The renal effects of DIC are multifactorial and may be associated with hypovolemia or hypotension. If the hypotension is not corrected it may lead to renal failure due to acute tubular necrosis. Fibrin thrombi may also block glomerular capillaries causing ischemic, renal cortical necrosis (Colman, 1984).
The cerebral effects of DIC often result in nonspecific changes such as altered state of consciousness, convulsions, and coma. Major vascular occlusions, subarachnoid hemorrhage, multiple cortical and brain stem hemorrhages may occur following microvascular occlusions (Schwartzman RJ, 1982).
The pulmonary effects of DIC may be caused by interstitial hemorrhage resulting in a clinical effect resembling acute respiratory distress syndrome (Schwartzman RJ,1973; Shahl RL, 1984).

How it is measured or detected:
Clinical laboratory tests are used to diagnose DIC.
Prothrombin time (PT) is a blood test that measures how long it takes blood to clot. PT measures the time required for fibrin clot formation after the addition of tissue thromboplastin and calcium. The average time range for blood to clot is about 10 to 13 seconds.
Activated partial prothrombin time (APTT). Platelet poor plasma [PPP] is incubated at 37°C then phospholipid (cephalin) and a contact activator (e.g. Kaolin, micronized silica, or ellagic acid) are added. This leads to the conversion of Factor XI [FXI] to FXIa. The remainder of the pathway is not activated as no calcium is present. The addition of calcium (pre-warmed to 37°C) initiates clotting. The APTT is the time taken from the addition of calcium to the formation of a fibrin clot. The clotting time for the APTT lies between 27-35 seconds.
Decreased fibrinogen concentrations
Diluted plasma is clotted with a high concentration of Thrombin. The tested plasma is diluted (usually 1:10 but this may vary if the Fibrinogen concentration is very low or very high) to minimize the effect of 'inhibitory substances' within the plasma e.g. heparin, elevated levels of FDPs. The use of a high concentration of Thrombin (typically 100 U/ml) ensures that the clotting times are independent of Thrombin concentration over a wide range of Fibrinogen levels. The test requires a reference plasma with a known Fibrinogen concentration and that has been calibrated against a known international reference standard. A calibration curve is constructed using this reference plasma by preparing a series of dilutions (1:5 –1:40) in the buffer to give a range of Fibrinogen concentrations. The clotting time of each of these dilutions is established (using duplicate samples) and the results (clotting time(s)/Fibrinogen concentration (g/L) are plotted on Log-Log graph paper. The 1:10 concentration is considered to be 100% i.e. normal. There should be a linear correlation between clotting times in the region of 10-50 sec. The test platelet-poor diluted plasma (diluted 1:10 in buffer) is incubated at 37°C, Thrombin [~100 U/mL] added (all pre-warmed to 37°C). The time taken for the clot to form is compared to the calibration curve and the Fibrinogen concentration deduced. Test samples whose clotting times fall out with the linear part of the calibration curve should be re-tested using different dilutions. Most laboratories use an automated method in which clot formation is deemed to have occurred when the optical density of the mixture has exceeded a certain threshold. Platelet Measurements- A platelet count is the number of platelets a person has per microliter. The ideal platelet range is 150,000 – 400,000 per microliter in most healthy people. Fibrinolysis measurements- d-dimer concentration ALERE TRIAGE® D-DIMER TEST D-Dimer can be measured by a fluorescence immunoassay. To determine cross-linked fibrin degradation products containing D-dimer in EDTA anticoagulated whole blood and plasma specimens. The test is used as an aid in the assessment and evaluation of patients suspected of having disseminated intravascular coagulation or thromboembolic events including pulmonary embolism Procedure: Commercially available kits are available to measure d-dimer in whole blood or plasma. The kits contain all the reagents necessary for the quantification of cross-linked fibrin degradation products containing D-dimer in EDTA anticoagulated whole blood or plasma specimens.

Taxonomic applicability:
Homo sapiens

References:
Hemostasis and Thrombosis Basic Principles and Clinical Practices Robert W Colman, Jack Hirsh, Victor J. Marder, Edwin W. Salzman (ed) Philadelphia, 1994.
Schwartzman RJ, Hill JB: Neurologic complications of DIC. Neurology 32:791, 1982
Robboy SJ, Minna JD, Colman RW et.al. Pulmonary hemorrhage syndrome as a manifestation of DIC: Analysis of 10 cases. Chest 63:718, 1973.
Stahl RL, Javid JP, Lackner H: Unrecognized pulmonary embolism presenting as DIC. SM J Med 76:772, 1984.